Pathway figure: Several signaling pathways affected by metabolites in the MVA pathway involved in the progression from NAFLD to HCC
Paper: The balance of protein farnesylation and geranylgeranylation during the progression of nonalcoholic fatty liver disease. Yue Zhao, et al. J Biol Chem. 2020 Apr 10;295(15):5152-5162. PMC7152775, Figure 1
Candidate Homo sapiens genes, from OCR of the figure and alias matching: RAC1, NR1H3, PRKAG2, PRKAA1, PRKAA2, PRKAB1, PRKAB2, PRKAG1, PRKAG3

Caption: Several signaling pathways affected by metabolites in the MVA pathway involved in the progression from NAFLD to HCC. The progression of NAFLD to HCC is classified into four phases: normal liver, NAFL (simple steatosis), NASH, and HCC. When NAFLD develops, insulin resistance occurs as PI3K-Akt is activated in the liver. Simultaneously, LXR-α and AMPK, sensors of metabolic state dysfunction, promote DNL and glucose uptake. Activation of Rac1 and Ras-FasL is involved in the development of NASH by promoting cirrhosis and apoptosis. Then the Ras-ERK1/2 axis mediates proliferation, leading to the onset of HCC. All of the above pathways are regulated by metabolites in the MVA pathway, and corresponding targeted therapies have been developed.
